Type: protein
Organism: Homo sapiens

Targets:
[this protein] is a component of GABA-A (a4-b3-d) receptor (complex). PMID 18790874
[this protein] is a component of GABA-A (a6-b3-d) receptor (complex). PMID 18790874

Regulator: GABRB3
Identifier: P28472
Protein name: Gamma-aminobutyric acid receptor subunit beta-3